MNXR156987: Exchange of Lysopc A C28:1 (Delta 5)

Reaction: Lysopc A C28:1 (Delta 5) (MNXM744820) [side 1] = Lysopc A C28:1 (Delta 5) (MNXM744820) [side 2]
Mass and charge balanced. Transport between compartments.
Compounds:
- Lysopc A C28:1 (Delta 5) (MNXM744820; biggM:pcholn281_hs), C36H73NO7P, charge 1, SMILES CCCCCCCCCCCCCCCCCCCCCC/C=C/CCCC(=O)OCC(O)COP(=O)(O)OCC[N+](C)(C)C

The same reaction in each source database:
- BiGG EX_pcholn281_hs_e (Exchange of Lysopc A C28:1 (Delta 5)): Lysopc A C28:1 (Delta 5) [model boundary] = Lysopc A C28:1 (Delta 5) [extracellular]
- BiGG PCHOLN281_HSte (Transport of Lysopc A C28:1 (Delta 5)): Lysopc A C28:1 (Delta 5) [cytosol] = Lysopc A C28:1 (Delta 5) [extracellular]
